Organism: Saccharomyces cerevisiae S288C
Source: Gene Ontology annotations (SGD)

Repressed targets (1):
- AYR1 (S000001386), acylglycerone-phosphate reductase: target of negative regulation of transcription by RNA polymerase II, mutant phenotype, PMID 27637775

Regulon: RPA12 regulon
Regulator gene: S000003824, DNA-directed RNA polymerase I core subunit RPA12
